fluphenacur
Drosophila melanogaster, Comparative Toxicogenomics Database, MeSH C070364

Interactions in context:
- KKV protein affects the susceptibility to fluphenacur (PMID 27930336)
